pathway: Nitrogen metabolism

ModelSEED model template for human. Each reaction is followed by the functional roles that bring it into a model.

NAD + 2 L-Glutamate <=> NADH + 2-Oxoglutarate + L-Glutamine + H+ (rxn00069; conditional)
NADP + 2 L-Glutamate <=> NADPH + 2-Oxoglutarate + L-Glutamine + H+ (rxn00085; conditional)
  requires: Glutamate synthase [NADPH] small chain (EC 1.4.1.13) AND Glutamate synthase [NADPH] large chain (EC 1.4.1.13)
H2O + NAD + L-Glutamate <=> NADH + NH3 + 2-Oxoglutarate + H+ (rxn00182; conditional)
  requires: NAD-specific glutamate dehydrogenase (EC 1.4.1.2), large form OR NAD-specific glutamate dehydrogenase (EC 1.4.1.2) OR NAD-specific glutamate dehydrogenase (EC 1.4.1.2), eukaryotic type OR glutamate dehydrogenase [NAD(P)+] (EC 1.4.1.3)
H2O + NADP + L-Glutamate <=> NADPH + NH3 + 2-Oxoglutarate + H+ (rxn00184; conditional)
  requires: NADP-specific glutamate dehydrogenase (EC 1.4.1.4)
H+ + H2CO3 <=> H2O + CO2 (rxn00102; conditional)
  requires: Carbonic anhydrase 2 (EC 4.2.1.1) OR Carbonic anhydrase (EC 4.2.1.1) OR carbonate dehydratase (EC 4.2.1.1)
H2O + NAD + NH3 <=> NADH + 2 H+ + Hydroxylamine (rxn00109; conditional)
  requires: hydroxylamine reductase (EC 1.7.99.1)
H2O + 2 ATP + CO2 + NH3 <=> 2 ADP + Phosphate + 3 H+ + Carbamoylphosphate (rxn00113; conditional)
ATP + Carbamate <=> ADP + Carbamoylphosphate (rxn01016; conditional)
2 H2O + H+ + R-CN <=> NH3 + Carboxylic acid (rxn00388; conditional)
  requires: arylacetonitrilase (EC 3.5.5.5)
H2O + Cytochrome c3+ + NO <=> Nitrite + Cytochrome c2+ (rxn00567; conditional)
  requires: Cytochrome cd1 nitrite reductase (EC:1.7.2.1)
3 NADH + 4 H+ + Nitrite => 2 H2O + 3 NAD + NH3 (rxn00568; conditional)
  requires: Nitrite reductase probable electron transfer 4Fe-S subunit (EC 1.7.1.4) OR Nitrite reductase probable [NAD(P)H] subunit (EC 1.7.1.4) OR (Assimilatory nitrate reductase large subunit (EC:1.7.99.4) AND Nitrite reductase [NAD(P)H] large subunit (EC 1.7.1.4) AND Nitrite reductase [NAD(P)H] small subunit (EC 1.7.1.4))
H2O + NAD + Nitrite <=> NADH + 2 H+ + Nitrate (rxn00571; conditional)
3 NADPH + 4 H+ + Nitrite => 2 H2O + 3 NADP + NH3 (rxn00569; conditional)
  requires: Nitrite reductase [NAD(P)H] large subunit (EC 1.7.1.4) OR Nitrite reductase probable electron transfer 4Fe-S subunit (EC 1.7.1.4) OR Nitrite reductase probable [NAD(P)H] subunit (EC 1.7.1.4) OR Nitrite reductase [NAD(P)H] small subunit (EC 1.7.1.4)
H2O + NADP + Nitrite <=> NADPH + 2 H+ + Nitrate (rxn00572; conditional)
NADH + H+ + 2 NO <=> H2O + NAD + Nitrous oxide (rxn01806; conditional)
  requires: Nitric-oxide reductase subunit C (EC 1.7.99.7) OR Nitric-oxide reductase subunit B (EC 1.7.99.7)
H+ + H2CO3 + Cyanate <=> CO2 + Carbamate (rxn02529; conditional)
  requires: Cyanate hydratase (EC 4.2.1.104)
2 H+ + Carbamate <=> CO2 + NH3 (rxn05064; conditional)
  requires: Cyanate hydratase (EC 4.2.1.104)
2 H2O + NH3 + 6 Cytochrome c3+ <=> H+ + Nitrite + 6 Cytochrome c2+ (rxn03978; conditional)
  requires: Cytochrome c552 precursor (EC 1.7.2.2) OR nitrite reductase (cytochrome; ammonia-forming) (EC 1.7.2.2)
3 H+ + Nitrate + 2 Ferrocytochrome <=> H2O + Nitrite + 2 Ferricytochrome (rxn11973; conditional)
NADPH + H+ + 2 NO => H2O + NADP + Nitrous oxide (rxn16283; gapfilling)
NH3 + 2 H+ + NO + 3 e- <=> H2O + Hydrazine (rxn16640; gapfilling)
NO + Azide <=> N2 + Nitrous oxide (rxn16649; gapfilling)
16 H2O + 16 ATP + N2 + 8 Reducedferredoxin <=> 16 ADP + 16 Phosphate + 2 NH3 + 6 H+ + 8 Oxidizedferredoxin + H2 (rxn06874; conditional)
  requires: Nitrogenase (vanadium-iron) delta chain (EC 1.18.6.1) OR Nitrogenase (vanadium-iron) alpha chain (EC 1.18.6.1) OR Nitrogenase (iron-iron) delta chain (EC 1.18.6.1) OR Nitrogenase (iron-iron) reductase and maturation protein AnfH OR Nitrogenase (molybdenum-iron) alpha chain (EC 1.18.6.1) OR Nitrogenase (molybdenum-iron) beta chain (EC 1.18.6.1) OR Nitrogenase (molybdenum-iron) reductase and maturation protein NifH OR Nitrogenase (iron-iron) alpha chain (EC 1.18.6.1) OR Nitrogenase (iron-iron) beta chain (EC 1.18.6.1) OR Nitrogenase (vanadium-iron) beta chain (EC 1.18.6.1)
2 H2O + NH3 + 6 Oxidizedferredoxin <=> 7 H+ + Nitrite + 6 Reducedferredoxin (rxn05893; conditional)
  requires: Ferredoxin--nitrite reductase (EC 1.7.7.1)
NH3 + NO => H2O + Nitrous oxide (rxn16650; gapfilling)
H2O + ATP + N2 + 6 Reduced flavodoxin <=> ADP + Phosphate + 2 NH3 + 6 Oxidized flavodoxin (rxn15526; gapfilling)